Phosphatidylcholines
Cavia porcellus, Comparative Toxicogenomics Database, MeSH D010713

Effects on cell and tissue processes:
- [Sarin results in decreased phospholipid homeostasis] which results in increased abundance of Phosphatidylcholines, in Hippocampus (PMID 33253782)
